Curated chemical-gene interactions, Comparative Toxicogenomics Database
Organism: Oryctolagus cuniculus

The compound binds to protein:
- CYP2B4 (PMID 18311926)

Interactions in context:
- [CYP2E1 protein co-treated with POR protein] results in decreased methylation of the compound (PMID 2292581)

Compound: Benzphetamine (MeSH D001589)
